Cdr2: innate immunity interactions
Curated in InnateDB. Organism: Mus musculus.

Myc interacts with Cdr2 (physical association). anti bait coimmunoprecipitation, cerebellar Purkinje cell, PMID 10465786; coimmunoprecipitation, hepatoma cell line, PMID 10465786; affinity chromatography technology, PMID 10465786